Dinoprostone (part 1 of 2)
Rattus norvegicus, Comparative Toxicogenomics Database, MeSH D015232

Dinoprostone results in increased expression of mRNA:
- Nppa, Nppb (PMID 18030065)
- Areg (PMID 15509566)
- Ptger3 (PMID 14636300)
- Ptger4 (PMID 10800959)

Dinoprostone results in increased expression of protein:
- Myh7, Nppa (PMID 18851973)
- Il6 (PMID 7536779)
- Lep (PMID 11060898)
- Ppp1r9b (PMID 17408863)

Dinoprostone results in decreased phosphorylation of protein:
- Akt1, Mapk1, Mapk3, Pten (PMID 18056380)

Dinoprostone results in increased activity of protein:
- Pten, Rapgef3 (PMID 18056380)
- Cyp19a1 (PMID 23054057)
- Ptger1 (PMID 15126118)

Dinoprostone results in decreased expression of protein:
- Slc22a6, Slc22a8 (PMID 19605544)
- Ppp1r9b (PMID 23054057)
- Tnf (PMID 7536779)

Dinoprostone results in increased phosphorylation of protein:
- Mapk1, Mapk3, Mapk14 (PMID 18030065)

Dinoprostone results in decreased expression of mRNA:
- Acta1 (PMID 18030065)
- Tgfb1 (PMID 8877289)

Dinoprostone results in increased expression of protein modified form:
- App (PMID 20171164)

Dinoprostone results in decreased activity of protein:
- Casp3 (PMID 16396944)

Dinoprostone results in increased secretion of protein:
- Lep (PMID 11060898)

Dinoprostone results in decreased expression of:
- Myc (PMID 1315190)

Dinoprostone binds to protein:
- Ptger3 (PMID 15937517)

Dinoprostone binds to protein alternative form:
- Ptger3 (PMID 15937517)

Interactions in context:
- 4-(4-cyano-2-(2-(4-fluoronaphthalen-1-yl)propionylamino)phenyl)butyric acid inhibits the reaction [Dinoprostone results in decreased expression of ACTA1 mRNA] (PMID 18030065)
- Dinoprostone inhibits the reaction [ADCYAP1 protein results in increased secretion of Histamine] (PMID 11164953)
- AGT protein alternative form results in increased abundance of Dinoprostone (PMID 4030047, 6421564)
- Dexamethasone inhibits the reaction [AGT protein alternative form results in increased abundance of Dinoprostone] (PMID 4030047, 6421564)
- Dinoprostone results in increased phosphorylation of and results in increased activity of AKT1 protein (PMID 16396944)
- oxodiperoxo(pyridine-2-carboxylate)vanadate(V) inhibits the reaction [Dinoprostone results in decreased phosphorylation of AKT1 protein] (PMID 18056380)
- Dinoprostone inhibits the reaction [Carbon Tetrachloride results in increased expression of APOA1 mRNA] (PMID 15816358)
- APP protein modified form results in increased abundance of Dinoprostone (PMID 20171164)
- PTGES2 promotes the reaction [APP protein modified form results in increased abundance of Dinoprostone] (PMID 20171164)
- Resveratrol inhibits the reaction [APP protein results in increased secretion of Dinoprostone] (PMID 16685418)
- AVP protein results in increased abundance of Dinoprostone (PMID 4030047)
- Dexamethasone inhibits the reaction [AVP protein results in increased abundance of Dinoprostone] (PMID 4030047)
- Dinoprostone inhibits the reaction [Puromycin Aminonucleoside results in increased expression of BAX protein] (PMID 16396944)
- Dinoprostone affects the reaction [Puromycin Aminonucleoside results in decreased expression of BCL2L1 protein] (PMID 16396944)
- Dinoprostone inhibits the reaction [Flurbiprofen inhibits the reaction [Histamine results in increased secretion of CALCA protein]] (PMID 14991081)
- Dinoprostone inhibits the reaction [Flurbiprofen inhibits the reaction [Serotonin results in increased secretion of CALCA protein]] (PMID 14991081)
- Dinoprostone promotes the reaction [Capsaicin results in increased secretion of CALCA protein] (PMID 18296611)
- Dinoprostone promotes the reaction [Protons results in increased secretion of CALCA protein] (PMID 12044622)
- [KNG1 protein co-treated with Dinoprostone] results in increased secretion of CALCA protein (PMID 11166334)
- Dinoprostone inhibits the reaction [Puromycin Aminonucleoside results in increased activity of CASP3 protein] (PMID 16396944)
- CAT protein promotes the reaction [IL1B protein results in increased abundance of Dinoprostone] (PMID 11286988)
- bifenthrin analog inhibits the reaction [CGA protein results in increased secretion of Dinoprostone] (PMID 21871944)
- bifenthrin inhibits the reaction [CGA protein results in increased secretion of Dinoprostone] (PMID 21251947)
- CGA protein results in increased secretion of Dinoprostone (PMID 21251947)
- Indomethacin inhibits the reaction [COL2A1 protein results in increased secretion of Dinoprostone] (PMID 35446470)
- lupeol inhibits the reaction [COL2A1 protein results in increased secretion of Dinoprostone] (PMID 35446470)
- CP protein results in increased secretion of Dinoprostone (PMID 17727827)
- Dinoprostone promotes the reaction [arsenite results in increased expression of CRYAB mRNA] (PMID 9066782)
- Dinoprostone promotes the reaction [arsenite results in increased expression of CRYAB protein] (PMID 9066782)
- Acetaminophen inhibits the reaction [[KNG1 protein co-treated with F2 protein co-treated with EDN1 protein co-treated with Potassium Chloride] results in increased secretion of Dinoprostone] (PMID 21811393)
- [KNG1 protein co-treated with F2 protein co-treated with EDN1 protein co-treated with Potassium Chloride] results in increased secretion of Dinoprostone (PMID 21811393)
- nimesulide inhibits the reaction [[KNG1 protein co-treated with F2 protein co-treated with EDN1 protein co-treated with Potassium Chloride] results in increased secretion of Dinoprostone] (PMID 21811393)
- FGF7 protein results in increased secretion of Dinoprostone (PMID 16169897)
- Indomethacin inhibits the reaction [FGF7 protein results in increased secretion of Dinoprostone] (PMID 16169897)
- Dinoprostone inhibits the reaction [GAST protein results in increased secretion of Histamine] (PMID 11164953)
- GHRL results in increased abundance of Dinoprostone (PMID 16868036)
- HCRT results in increased abundance of Dinoprostone (PMID 18378017)
- [HCRT results in increased expression of PTGS2 protein] which results in increased abundance of Dinoprostone (PMID 18378017)
- HGF protein results in increased abundance of Dinoprostone (PMID 14751415)
- [IFNG protein co-treated with Lipopolysaccharides] results in increased abundance of Dinoprostone (PMID 12911628)
- [IL1B protein co-treated with IFNG protein] results in increased abundance of Dinoprostone (PMID 19071154)
- Indomethacin inhibits the reaction [[IFNG protein co-treated with Lipopolysaccharides] results in increased abundance of Dinoprostone] (PMID 12911628)
- N-(2-cyclohexyloxy-4-nitrophenyl)methanesulfonamide inhibits the reaction [[IFNG protein co-treated with Lipopolysaccharides] results in increased abundance of Dinoprostone] (PMID 12911628)
- nimesulide inhibits the reaction [[IFNG protein co-treated with Lipopolysaccharides] results in increased abundance of Dinoprostone] (PMID 12911628)
- sulforaphane inhibits the reaction [[IL1B protein co-treated with IFNG protein] results in increased abundance of Dinoprostone] (PMID 19071154)
- IL1A protein results in increased secretion of Dinoprostone (PMID 16169897)
- 2-methoxycinnamaldehyde inhibits the reaction [IL1B protein results in increased abundance of Dinoprostone] (PMID 17077517)
- cinnamaldehyde inhibits the reaction [IL1B protein results in increased abundance of Dinoprostone] (PMID 16624280)
- Dinoprostone analog inhibits the reaction [Trinitrobenzenesulfonic Acid results in increased expression of IL1B protein] (PMID 22039321)
- Dinoprostone inhibits the reaction [IL1B protein results in increased abundance of copper bis(3,5-diisopropylsalicylate)] (PMID 11286988)
- Glucosamine inhibits the reaction [IL1B protein results in increased abundance of Dinoprostone] (PMID 11229466)
- GW0072 inhibits the reaction [[IL1B protein co-treated with Rosiglitazone] results in increased secretion of Dinoprostone] (PMID 12897060)
- IL1B protein promotes the reaction [PTGS2 protein results in increased chemical synthesis of and results in increased secretion of Dinoprostone] (PMID 11882577)
- IL1B protein promotes the reaction [Rosiglitazone results in increased secretion of Dinoprostone] (PMID 12897060)
- IL1B protein results in increased abundance of Dinoprostone (PMID 11229466, 16624280, 17077517)
- [IL1B protein results in increased expression of and results in increased activity of PTGS2 protein] which results in increased chemical synthesis of Dinoprostone (PMID 11530235)
- [IL1B protein results in increased expression of PTGS2 protein] which results in increased chemical synthesis of Dinoprostone (PMID 11286988, 8662662)
- IL1B protein results in increased secretion of Dinoprostone (PMID 11882577)
- Indomethacin inhibits the reaction [IL1B protein results in increased abundance of Dinoprostone] (PMID 11286988)
- [Ketorolac co-treated with IL1B protein] results in increased secretion of Dinoprostone (PMID 10800959)
- N-(2-cyclohexyloxy-4-nitrophenyl)methanesulfonamide inhibits the reaction [IL1B protein results in increased abundance of Dinoprostone] (PMID 11286988)
- pyrrolidine dithiocarbamic acid inhibits the reaction [[IL1B protein results in increased expression of PTGS2 protein] which results in increased chemical synthesis of Dinoprostone] (PMID 11530235, 8662662)
- Rotenone inhibits the reaction [[IL1B protein results in increased expression of PTGS2 protein] which results in increased chemical synthesis of Dinoprostone] (PMID 11530235)
- theaflavin-3,3'-digallate inhibits the reaction [IL1B protein results in increased abundance of and results in increased secretion of Dinoprostone] (PMID 35847580)
- Dexamethasone inhibits the reaction [Dinoprostone results in increased expression of IL6 protein] (PMID 7536779)
- Dinoprostone inhibits the reaction [Lipopolysaccharides results in increased secretion of IL6 protein] (PMID 21803157)
- Lipopolysaccharides promotes the reaction [Dinoprostone results in increased expression of IL6 protein] (PMID 7536779)
- ITGA2 protein results in increased susceptibility to [KNG1 protein modified form co-treated with TAC1 protein modified form co-treated with Serotonin co-treated with Dinoprostone co-treated with Histamine] (PMID 18234883)
- ITGB1 results in increased susceptibility to Dinoprostone (PMID 14984413)
- Dexamethasone inhibits the reaction [KNG1 protein alternative form results in increased abundance of Dinoprostone] (PMID 4030047)
- Dinoprostone promotes the reaction [Histamine promotes the reaction [Serotonin promotes the reaction [KNG1 protein results in increased secretion of TAC1 protein]]] (PMID 11166334)
- Dinoprostone promotes the reaction [KNG1 protein results in increased secretion of TAC1 protein] (PMID 11166334)
- Flurbiprofen inhibits the reaction [[KNG1 protein co-treated with Serotonin co-treated with Histamine] results in increased abundance of Dinoprostone] (PMID 12791437)
- Flurbiprofen inhibits the reaction [[Serotonin co-treated with Histamine] promotes the reaction [KNG1 protein results in increased abundance of Dinoprostone]] (PMID 11166334)
- KNG1 protein alternative form results in increased abundance of Dinoprostone (PMID 4030047)
- [KNG1 protein co-treated with Serotonin co-treated with Histamine] results in increased abundance of Dinoprostone (PMID 12791437)
- KNG1 protein modified form results in increased secretion of Dinoprostone (PMID 20832942)
- KNG1 protein results in increased abundance of Dinoprostone (PMID 11166334)
- [Serotonin co-treated with Histamine] promotes the reaction [KNG1 protein results in increased abundance of Dinoprostone] (PMID 11166334)
- Serotonin promotes the reaction [KNG1 protein results in increased abundance of Dinoprostone] (PMID 11166334)
- Streptozocin promotes the reaction [KNG1 protein modified form results in increased secretion of Dinoprostone] (PMID 20832942)
- LEP protein results in increased abundance of Dinoprostone (PMID 16015682)
- Dinoprostone analog inhibits the reaction [Trinitrobenzenesulfonic Acid results in increased activity of MPO protein] (PMID 22039321)
- Colforsin inhibits the reaction [Dinoprostone results in increased expression of MYH7 protein] (PMID 18851973)
- Acetaminophen affects the reaction [NGF protein results in increased secretion of Dinoprostone] (PMID 21811393)
- NGF protein results in increased secretion of Dinoprostone (PMID 21811393)
- nimesulide inhibits the reaction [NGF protein results in increased secretion of Dinoprostone] (PMID 21811393)
- Dinoprostone inhibits the reaction [Indomethacin results in increased activity of NOS2 protein] (PMID 16944022)
- Dinoprostone inhibits the reaction [Indomethacin results in increased expression of NOS2 mRNA] (PMID 16944022)
- Colforsin inhibits the reaction [Dinoprostone results in increased expression of NPPA protein] (PMID 18851973)
- NPPA protein results in increased abundance of Dinoprostone (PMID 3070145)
- Dinoprostone inhibits the reaction [Carbon Tetrachloride results in increased expression of ORM1 mRNA] (PMID 15816358)
- Fulvestrant inhibits the reaction [Dinoprostone results in decreased expression of PPP1R9B protein] (PMID 23054057)
- PTGER1 mutant form inhibits the reaction [Dinoprostone results in increased expression of PPP1R9B protein] (PMID 17408863)
- PTGER2 mutant form inhibits the reaction [Dinoprostone results in increased expression of PPP1R9B protein] (PMID 17408863)
- PTGER3 mutant form inhibits the reaction [Dinoprostone results in increased expression of PPP1R9B protein] (PMID 17408863)
- PTGER4 mutant form inhibits the reaction [Dinoprostone results in increased expression of PPP1R9B protein] (PMID 17408863)
- PRKCE protein affects the susceptibility to Dinoprostone (PMID 18509033)
- [[Dinoprostone results in increased activity of RAPGEF3 protein] which results in increased activity of PTPN6 protein] which results in increased activity of PTEN protein (PMID 18056380)
- dioctanoyl-phosphatidylinositol 4,5-bisphosphate inhibits the reaction [Dinoprostone results in decreased phosphorylation of PTEN protein] (PMID 18056380)
- oxodiperoxo(pyridine-2-carboxylate)vanadate(V) inhibits the reaction [Dinoprostone results in increased activity of PTEN protein] (PMID 18056380)
- PTGER3 protein affects the reaction [Dinoprostone results in decreased transport of Calcium] (PMID 12535167)
- [Diclofenac results in decreased expression of PTGES mRNA] which results in decreased abundance of Dinoprostone (PMID 19393675)
- 2-(4-chloro-6-(2,3-dimethylphenylamino)pyrimidin-2-ylthio)octanoic acid inhibits the reaction [[Carrageenan results in increased activity of PTGES2 protein] which results in increased chemical synthesis of Dinoprostone] (PMID 19934399)
- [Carrageenan results in increased activity of PTGES2 protein] which results in increased chemical synthesis of Dinoprostone (PMID 19934399)
- Dinoprostone results in decreased susceptibility to [Resveratrol results in decreased activity of PTGS1 protein] (PMID 10594344)
- [Resveratrol results in decreased activity of PTGS1 protein] which results in decreased chemical synthesis of Dinoprostone (PMID 10594344)
- [SC 560 results in decreased activity of PTGS1 protein] promotes the reaction [[N-(2-cyclohexyloxy-4-nitrophenyl)methanesulfonamide results in decreased activity of PTGS2 protein] inhibits the reaction [[sodium bisulfite co-treated with sodium sulfite] results in increased abundance of Dinoprostone]] (PMID 21873648)
- [SC 560 results in decreased activity of PTGS1 protein] which results in decreased abundance of Dinoprostone (PMID 21873648)
- ciglitazone promotes the reaction [[PAR-1-activating peptide results in increased expression of PTGS2 protein] which results in increased abundance of Dinoprostone] (PMID 19954759)
- Dinoprostone inhibits the reaction [Indomethacin results in increased expression of PTGS2] (PMID 16804302)
- Dinoprostone results in decreased susceptibility to [N-(2-cyclohexyloxy-4-nitrophenyl)methanesulfonamide results in decreased activity of PTGS2 protein] (PMID 10594344)
- Dinoprostone results in decreased susceptibility to [rofecoxib results in decreased activity of PTGS2 protein] (PMID 10594344)
- [DuP 697 results in decreased expression of PTGS2] inhibits the reaction [lipopolysaccharide, Escherichia coli O111 B4 results in increased abundance of Dinoprostone] (PMID 19397918)
- endotoxin, Escherichia coli promotes the reaction [PTGS2 protein results in increased chemical synthesis of Dinoprostone] (PMID 16997862)
- Ibuprofen inhibits the reaction [endotoxin, Escherichia coli promotes the reaction [PTGS2 protein results in increased chemical synthesis of Dinoprostone]] (PMID 16997862)
- Ibuprofen inhibits the reaction [lipopolysaccharide, Escherichia coli O111 B4 promotes the reaction [PTGS2 protein results in increased chemical synthesis of Dinoprostone]] (PMID 16997862)
- lipopolysaccharide, Escherichia coli O111 B4 promotes the reaction [PTGS2 protein results in increased chemical synthesis of Dinoprostone] (PMID 16997862)
- [Lipopolysaccharides results in increased expression of PTGS2 protein] which results in increased chemical synthesis of Dinoprostone (PMID 17651055, 21893401)
- Meloxicam inhibits the reaction [PTGS2 protein results in increased chemical synthesis of Dinoprostone] (PMID 10791687)
- [N-(2-cyclohexyloxy-4-nitrophenyl)methanesulfonamide results in decreased activity of PTGS2 protein] inhibits the reaction [[sodium bisulfite co-treated with sodium sulfite] results in increased abundance of Dinoprostone] (PMID 21873648)
- [N-(2-cyclohexyloxy-4-nitrophenyl)methanesulfonamide results in decreased activity of PTGS2 protein] which results in decreased chemical synthesis of Dinoprostone (PMID 10594344)
- [N-(2-cyclohexyloxy-4-nitrophenyl)methanesulfonamide results in decreased activity of PTGS2 protein] which results in decreased secretion of Dinoprostone (PMID 22306367)
- [nimesulide results in decreased expression of PTGS2 protein] which results in decreased abundance of Dinoprostone (PMID 16194365)
- [o,p'-DDT results in decreased expression of PTGS2 mRNA] which results in decreased abundance of Dinoprostone (PMID 23209616)
- [PAR-1-activating peptide results in increased expression of PTGS2 protein] which results in increased abundance of Dinoprostone (PMID 19954759)
- PTGS2 protein results in increased abundance of Dinoprostone (PMID 16396944)
- PTGS2 protein results in increased chemical synthesis of and results in increased secretion of Dinoprostone (PMID 11882577)
- PTGS2 protein results in increased chemical synthesis of Dinoprostone (PMID 10791687)
- Resveratrol inhibits the reaction [[Lipopolysaccharides results in increased expression of PTGS2 protein] which results in increased chemical synthesis of Dinoprostone] (PMID 17651055)
- [rofecoxib results in decreased activity of PTGS2 protein] which results in decreased chemical synthesis of Dinoprostone (PMID 10594344)
- [Tetrachlorodibenzodioxin results in increased expression of PTGS2 mRNA] which results in increased abundance of Dinoprostone (PMID 11133817)
- [Thiamine deficiency results in increased expression of PTGS2 mRNA] which results in increased expression of Dinoprostone (PMID 18481165)
- Troglitazone inhibits the reaction [[PAR-1-activating peptide results in increased expression of PTGS2 protein] which results in increased abundance of Dinoprostone] (PMID 19954759)
- wuzi yanzong analog inhibits the reaction [[Lipopolysaccharides results in increased expression of PTGS2 protein] which results in increased chemical synthesis of Dinoprostone] (PMID 21893401)
- [Dinoprostone results in increased activity of RAPGEF3 protein] which results in increased activity of PTPN6 protein (PMID 18056380)
- Dinoprostone promotes the reaction [Kallidin results in increased secretion of TAC1 protein] (PMID 16039053)
- Dinoprostone inhibits the reaction [Glucose results in increased expression of TGFB1 mRNA] (PMID 8877289)
- Benzo(a)pyrene promotes the reaction [TNF protein results in increased abundance of Dinoprostone] (PMID 21745554)
- Dexamethasone inhibits the reaction [TNF protein results in increased abundance of Dinoprostone] (PMID 16754782)
- Dexamethasone inhibits the reaction [TNF protein results in increased abundance of Dinoprostone metabolite] (PMID 16754782)
- Dinoprostone analog inhibits the reaction [Trinitrobenzenesulfonic Acid results in increased expression of TNF protein] (PMID 22039321)
- Dinoprostone inhibits the reaction [Lipopolysaccharides results in increased secretion of TNF protein] (PMID 21803157)
- TNF protein promotes the reaction [Benzo(a)pyrene results in increased abundance of Dinoprostone] (PMID 21745554)
- TNF protein results in increased abundance of Dinoprostone (PMID 16754782, 21745554)
- TNF protein results in increased abundance of Dinoprostone metabolite (PMID 16754782)
- UCP1 protein inhibits the reaction [Glucose results in increased chemical synthesis of Dinoprostone] (PMID 14514642)
- UGT1A1 protein mutant form results in increased chemical synthesis of Dinoprostone (PMID 3864191)
- VGF results in increased abundance of Dinoprostone (PMID 20805684)

Effects on cell and tissue processes:
- Dinoprostone inhibits the reaction [Puromycin Aminonucleoside results in increased apoptotic process], in Kidney Glomerulus, Epithelial Cells (PMID 16396944)
- [[Tetrachlorodibenzodioxin results in increased arachidonic acid metabolic process] which results in increased prostanoid metabolic process] which results in increased abundance of Dinoprostone, in Liver (PMID 32387183)
- Dinoprostone results in increased calcium-mediated signaling, in Hepatocytes (PMID 2161736)
- Dinoprostone results in increased calcium-mediated signaling, in Adipocytes, Brown (PMID 8873233)
- Dinoprostone results in decreased cell chemotaxis, in Cell Line, Tumor (PMID 6299536)
- [Dinoprostone results in decreased cell chemotaxis] which results in increased abundance of Cyclic AMP, in Cell Line, Tumor (PMID 6299536)
- Dinoprostone affects cell death, in Cerebral Cortex, Cells, Cultured (PMID 16309709)
- [Dinoprostone affects cell death] which results in increased abundance of Cyclic AMP, in Cerebral Cortex, Cells, Cultured (PMID 16309709)
- Dinoprostone results in increased cell death, in Cerebral Cortex, Neurons, Cells, Cultured (PMID 20171164)
- Dinoprostone results in decreased cell population proliferation, in Hepatic Stellate Cells (PMID 15481309)
- Dinoprostone results in increased cell population proliferation, in Osteoblasts (PMID 1315190)
- [Dinoprostone results in increased cell population proliferation] which results in decreased expression of MYC, in Osteoblasts (PMID 1315190)
- Dinoprostone results in decreased dendritic spine development, in Purkinje Cells (PMID 23054057)
- Dinoprostone affects excitatory postsynaptic potential, in Solitary Nucleus, Neurons (PMID 7792051)
- Dinoprostone inhibits the reaction [Bucladesine results in increased glycogen catabolic process], in Hepatocytes (PMID 2982682)
- Dinoprostone inhibits the reaction [[Epinephrine co-treated with Glucagon] results in increased glycogen catabolic process], in Hepatocytes, Cells, Cultured (PMID 3238002)
- Dinoprostone inhibits the reaction [[Epinephrine co-treated with Isoproterenol] results in increased glycogen catabolic process], in Hepatocytes, Cells, Cultured (PMID 3238002)
- Dinoprostone inhibits the reaction [[Epinephrine co-treated with Propranolol] results in increased glycogen catabolic process], in Hepatocytes, Cells, Cultured (PMID 3238002)
- Dinoprostone inhibits the reaction [Glucagon results in increased glycogen catabolic process], in Hepatocytes (PMID 2982682, 3162676, 6585308)
- Dinoprostone inhibits the reaction [Phenylephrine results in increased glycogen catabolic process], in Hepatocytes (PMID 2158311)
- Dinoprostone results in decreased glycogen catabolic process, in Hepatocytes, Cells, Cultured (PMID 2353117)
- Dinoprostone results in increased glycogen catabolic process, in Hepatocytes (PMID 2161736)
- Metyrapone promotes the reaction [Dinoprostone inhibits the reaction [Glucagon results in increased glycogen catabolic process]], in Hepatocytes (PMID 3162676)
- Pertussis Toxin inhibits the reaction [Dinoprostone inhibits the reaction [[Epinephrine co-treated with Glucagon] results in increased glycogen catabolic process]], in Hepatocytes, Cells, Cultured (PMID 3238002)
- Pertussis Toxin inhibits the reaction [Dinoprostone inhibits the reaction [[Epinephrine co-treated with Isoproterenol] results in increased glycogen catabolic process]], in Hepatocytes, Cells, Cultured (PMID 3238002)
- Pertussis Toxin inhibits the reaction [Dinoprostone inhibits the reaction [[Epinephrine co-treated with Propranolol] results in increased glycogen catabolic process]], in Hepatocytes, Cells, Cultured (PMID 3238002)
- Dinoprostone results in decreased glycolytic process, in Liver (PMID 9724267)
- Dinoprostone inhibits the reaction [Isoproterenol results in increased lipid catabolic process], in Epididymis, Adipocytes (PMID 3308432)
- Dinoprostone inhibits the reaction [Theophylline results in increased lipid catabolic process], in Epididymis, Adipocytes (PMID 3308432)
- Dinoprostone results in decreased lipid catabolic process, in Adipose Tissue (PMID 11060898)
- Dinoprostone results in increased negative regulation of phagocytosis, in Lung, Macrophages, Alveolar (PMID 18056380)
- oxodiperoxo(pyridine-2-carboxylate)vanadate(V) inhibits the reaction [Dinoprostone results in increased negative regulation of phagocytosis], in Lung, Macrophages, Alveolar (PMID 18056380)
- PTEN protein promotes the reaction [Dinoprostone results in increased negative regulation of phagocytosis], in Lung, Macrophages, Alveolar (PMID 18056380)
- Dinoprostone results in increased neuronal action potential propagation, in Sensory Receptor Cells, Cells, Cultured (PMID 25880547)
- Dinoprostone promotes the reaction [4-Aminopyridine results in increased positive regulation of glutamate secretion, neurotransmission], in Hippocampus, Synaptosomes (PMID 28132918)
- [Trinitrobenzenesulfonic Acid results in increased positive regulation of p38MAPK cascade] which results in increased abundance of Dinoprostone, in Colon, Leukocytes (PMID 26165751)
- [Aluminum Chloride results in increased positive regulation of prostaglandin biosynthetic process] which results in increased abundance of Dinoprostone, in Hippocampus (PMID 36447373)
